MPS VII - Sly syndrome (Hyaluronan metabolism)

Organism: Homo sapiens
Source: Reactome R-HSA-2206292

Mucopolysaccharidosis type VII (MPS VII, Sly syndrome, beta-glucuronidase deficiency; MIM:253220) is an autosomal recessive lysosomal storage disease characterized by a deficiency of the enzyme beta-glucuronidase (GUSB; MIM:611499) which would normally cleave glucuronide residues from dematan sulphate, keratan sulphate and chondroitin sulphate, resulting in build up of these GAGs in cells and tissues (Sly et al. 1973). The gene encoding GUSB is 21 kb long, contains 12 exons and gives rise to two different types of cDNAs, through an alternate splicing mechanism (Miller et al. 1990). It maps to 7q11.21-q11.22 (Speleman et al. 1996). The phenotype is highly variable, ranging from severe causing death, non-immune hydrops fetalis (Vervoort et al. 1996) to mild forms with survival into adulthood (Storch et al. 2003). Most patients with the intermediate phenotype show hepatomegaly, skeletal anomalies, coarse facies, and variable degrees of mental impairment (Shipley et al. 1993, Tomatsu et al. 2009).
Evidence (PubMed): 7680524, 4265197, 19224584, 8644704, 2347593, 8565635, 12522561

Parent pathway: Mucopolysaccharidoses

Steps (the source gives no order):

1. Defective GUSB does not hydrolyse (HA)2
Failed reaction: it does not take place, and no products form. Normal inputs: (HA)2 + H2O
Location: lysosomal lumen
Defective catalyst: GUSB mutants, lacking its normal beta-glucuronidase activity (EC 3.2.1.31)
Tetrameric lysosomal enzyme beta-glucuronidase (GUSB tetramer) hydrolyses glucuronate from the HA tetrasaccharide (HA(2)) resulting in the single sugars glucuronic acid and N-acetylglucosamine. Defects in beta-glucuronidase (GUSB; MIM:611499) cause mucopolysaccharidosis type VII (MPS VII, Sly syndrome, beta-glucuronidase deficiency; MIM:253220), an autosomal recessive lysosomal storage disease. Mutations causing severe forms of the disease are R356* (Shipley et al. 1993), A354V and R611W (Wu & Sly 1993), S52F (Vervoot et al. 1997) and R216W (Vervoort et al. 1996).
Where:
  GUSB mutants = any of GUSB R356*, GUSB A354V, GUSB R611W, GUSB S52F, GUSB R216W
Evidence (PubMed): 7680524, 8111413, 9099834, 8644704

2. Defective GUSB does not hydrolyse GlcA-β1,3-GlcNAc
Failed reaction: it does not take place, and no products form. Normal inputs: H2O + GlcA-β1,3-GlcNAc
Location: lysosomal lumen
Defective catalyst: GUSB mutants, lacking its normal beta-glucuronidase activity (EC 3.2.1.31)
Tetrameric lysosomal enzyme beta-glucuronidase (GUSB tetramer) hydrolyses glucuronate from the HA disaccharide GlcA-β1,3-GlcNAc resulting in the single sugars glucuronic acid and N-acetylglucosamine. Defects in beta-glucuronidase (GUSB; MIM:611499) cause mucopolysaccharidosis type VII (MPS VII, Sly syndrome, beta-glucuronidase deficiency; MIM:253220), an autosomal recessive lysosomal storage disease. Mutations causing severe forms of the disease are R356* (Shipley et al. 1993), A354V and R611W (Wu & Sly 1993), S52F (Vervoot et al. 1997) and R216W (Vervoort et al. 1996).
Where:
  GlcA-β1,3-GlcNAc = beta-D-GlcpA-(1->3)-D-GlcpNAc
Evidence (PubMed): 7680524, 8111413, 9099834, 8644704

Genes (1): GUSB